Ankrah2021 - Genome scale metabolic model of Drosophila gut microbe Acetobacter fabarum (BioModels MODEL2002040002): Threonine metabolism
Organism: Acetobacter fabarum
1 reaction and 2 genes.

reaction | equation | compartment | EC | gene rule | PMID
Threonine aldolase | L-Threonine -> Acetaldehyde + Glycine | cytoplasm | 4.1.2.5 | HK20_00225 or fig|1670660.4.peg.1565 | -